Fanconi-Bickel Syndrome
Source: PathBank, through Pathway Commons. Organism: Homo sapiens.
Genes (15): ALDOA, BPGM, ENO1, G6PC1, GALM, GAPDH, GPI, HK2, PANK1, PFKM, PGAM1, PGAM2, PGK1, PKLR, TPI1
Small molecules (22): 2,3-bisphospho-D-glyceric acid; 2-phospho-D-glyceric acid; 3-phosphoglyceric acid; ADP; ATP; D-glucopyranose; D-glucopyranose 1-phosphate; D-glucopyranose 6-phosphate; Glyceric acid 1,3-biphosphate; NAD(+); NADH; alpha-D-glucose; beta-D-glucose; beta-D-glucose 6-phosphate; dihydroxyacetone phosphate; glyceraldehyde 3-phosphate; keto-D-fructose 1,6-bisphosphate; keto-D-fructose 6-phosphate; phosphate(3-); phosphoenolpyruvic acid; phosphoric acid; pyruvic acid
The pairs below are inferred automatically from reactions and complexes. Any citations are for those, not for the pair itself.

Binary relations derived from the pathway's reactions:
ALDOA catalyses a step that precedes the step catalysed by GAPDH [PMID 183598, 2649152, 2793178, 3170585, 3355497, 6696436 and 5 more]; TPI1 [PMID 999838, 2649152, 3355497, 6434534, 6696436, 7717389 and 2 more].
BPGM catalyses a step that precedes the step catalysed by GAPDH [PMID 10714828, 15949708, 17052986]; PANK1, PGAM2; PGAM1 [PMID 254224, 15949708, 17052986, 28245076, 28245077]; PGK1 [PMID 254224, 15949708, 17052986, 18463139, 21045285, 28245076 and 1 more].
ENO1 catalyses a step that precedes the step catalysed by PGAM2 [PMID 1369209, 2543188]; PKLR [PMID 1369209, 1896471, 2040271, 2462567, 3126495, 3208766 and 9 more].
G6PC1 catalyses a step that precedes the step catalysed by GPI, HK2.
GALM catalyses a step that precedes the step catalysed by HK2.
GAPDH catalyses a step that precedes the step catalysed by ALDOA [PMID 2649152, 3170585]; BPGM [PMID 183598, 2793178, 3170585, 4555506, 5687724, 7144574 and 6 more]; TPI1 [PMID 999838, 3170585].
GPI catalyses a step that precedes the step catalysed by G6PC1; PFKM [PMID 819039, 2241164, 4241008, 8530082, 19064002].
HK2 catalyses a step that precedes the step catalysed by G6PC1; GPI [PMID 2241164, 8530082, 19064002].
PANK1 catalyses a step that precedes the step catalysed by BPGM, GAPDH.
PFKM catalyses a step that precedes the step catalysed by ALDOA [PMID 2649152, 2960695, 3355497, 4241008, 6444721, 6451249 and 4 more].
PGAM1 catalyses a step that precedes the step catalysed by BPGM [PMID 254224, 15949708, 17052986, 28245076, 28245077]; PANK1, PGAM2; PGK1 [PMID 254224, 2543188, 15949708, 17052986, 18463139, 28245076 and 1 more].
PGAM2 catalyses a step that precedes the step catalysed by BPGM, PANK1, PGAM1; ENO1 [PMID 1369209, 2462567, 2543188, 2846554, 3208766, 3529090 and 6 more]; PGK1 [PMID 2543188, 18463139].
PGK1 catalyses a step that precedes the step catalysed by BPGM [PMID 254224, 8440681, 15949708, 17052986, 18463139, 21045285 and 2 more]; GAPDH [PMID 3170585, 10714828, 18463139].
PKLR catalyses a step that precedes the step catalysed by ENO1.
TPI1 catalyses a step that precedes the step catalysed by ALDOA [PMID 999838, 2649152]; GAPDH [PMID 999838, 3170585].
Glyceric acid 1,3-biphosphate is consumed under control of BPGM, GAPDH.
Each of ATP, ADP, pyruvic acid is consumed under control of PKLR.
Each of NAD(+), NADH, phosphoric acid is consumed under control of GAPDH.
beta-D-glucose is consumed under control of GALM, HK2.
keto-D-fructose 6-phosphate is consumed under control of GPI, PFKM.
D-glucopyranose 1-phosphate is consumed under control of G6PC1.
dihydroxyacetone phosphate is consumed under control of TPI1.
keto-D-fructose 1,6-bisphosphate is consumed under control of ALDOA.
3-phosphoglyceric acid is consumed under control of BPGM, PANK1, PGAM1, PGAM2, PGK1.
glyceraldehyde 3-phosphate is consumed under control of GAPDH, TPI1.
Each of beta-D-glucose 6-phosphate, D-glucopyranose 6-phosphate is consumed under control of GPI.
2,3-bisphospho-D-glyceric acid is consumed under control of BPGM, PGAM1.
2-phospho-D-glyceric acid is consumed under control of ENO1, PGAM2.
alpha-D-glucose is consumed under control of GALM [PMID 12753898]; HK2 [PMID 1871135, 7150652, 8325892, 8786021, 9493266, 11780755 and 3 more].
D-glucopyranose is consumed under control of HK2 [PMID 2177945, 21177945].
phosphoenolpyruvic acid is consumed under control of ENO1, PKLR.
Glyceric acid 1,3-biphosphate is used to produce 2,3-bisphospho-D-glyceric acid, NAD(+), glyceraldehyde 3-phosphate, phosphoric acid.
Each of ATP, pyruvic acid is used to produce ADP, phosphoenolpyruvic acid.
Each of NAD(+), phosphoric acid is used to produce Glyceric acid 1,3-biphosphate, NADH.
beta-D-glucose is used to produce alpha-D-glucose, beta-D-glucose 6-phosphate.
keto-D-fructose 6-phosphate is used to produce D-glucopyranose 6-phosphate, beta-D-glucose 6-phosphate, keto-D-fructose 1,6-bisphosphate.
D-glucopyranose 1-phosphate is used to produce D-glucopyranose.
dihydroxyacetone phosphate is used to produce glyceraldehyde 3-phosphate.
ADP is used to produce ATP, pyruvic acid.
keto-D-fructose 1,6-bisphosphate is used to produce dihydroxyacetone phosphate, glyceraldehyde 3-phosphate.
NADH is used to produce NAD(+), glyceraldehyde 3-phosphate, phosphoric acid.
3-phosphoglyceric acid is used to produce 2,3-bisphospho-D-glyceric acid, 2-phospho-D-glyceric acid, Glyceric acid 1,3-biphosphate.
glyceraldehyde 3-phosphate is used to produce Glyceric acid 1,3-biphosphate, NADH, dihydroxyacetone phosphate.
Each of beta-D-glucose 6-phosphate, D-glucopyranose 6-phosphate is used to produce keto-D-fructose 6-phosphate.
2,3-bisphospho-D-glyceric acid is used to produce 3-phosphoglyceric acid, Glyceric acid 1,3-biphosphate.
2-phospho-D-glyceric acid is used to produce 3-phosphoglyceric acid, phosphoenolpyruvic acid.
alpha-D-glucose is used to produce D-glucopyranose 6-phosphate, beta-D-glucose.
D-glucopyranose is used to produce D-glucopyranose 6-phosphate.
phosphoenolpyruvic acid is used to produce 2-phospho-D-glyceric acid, ATP, pyruvic acid.
Each of ALDOA, TPI1 controls production of dihydroxyacetone phosphate, glyceraldehyde 3-phosphate.
BPGM controls production of 2,3-bisphospho-D-glyceric acid, 3-phosphoglyceric acid, Glyceric acid 1,3-biphosphate.
ENO1 controls production of 2-phospho-D-glyceric acid, phosphoenolpyruvic acid.
G6PC1 controls production of D-glucopyranose [PMID 8211187, 8407995, 9497333, 10078553, 11297555, 12370122 and 3 more].
GALM controls production of beta-D-glucose [PMID 12753898]; alpha-D-glucose.
GAPDH controls production of Glyceric acid 1,3-biphosphate, NAD(+), NADH, glyceraldehyde 3-phosphate, phosphoric acid.
GPI controls production of D-glucopyranose 6-phosphate, beta-D-glucose 6-phosphate, keto-D-fructose 6-phosphate.
HK2 controls production of beta-D-glucose 6-phosphate; D-glucopyranose 6-phosphate [PMID 2177945, 21177945].
Each of PANK1, PGK1 controls production of Glyceric acid 1,3-biphosphate.
PFKM controls production of keto-D-fructose 1,6-bisphosphate.
PGAM1 controls production of 2,3-bisphospho-D-glyceric acid, 3-phosphoglyceric acid.
PGAM2 controls production of 2-phospho-D-glyceric acid, 3-phosphoglyceric acid.
PKLR controls production of ADP, ATP, phosphoenolpyruvic acid, pyruvic acid.
Glyceric acid 1,3-biphosphate reacts with NADH.
ATP reacts with pyruvic acid.
NAD(+) reacts with glyceraldehyde 3-phosphate, phosphoric acid.
ADP reacts with phosphoenolpyruvic acid.
3-phosphoglyceric acid reacts with phosphate(3-).
glyceraldehyde 3-phosphate reacts with phosphoric acid.